MNXR167284: reaction in the MetaNetX namespace

Reaction: 1-eicosanoyl-sn-glycero-3-phosphate + (9Z)-octadecenoyl-CoA = 1-eicosanoyl-2-(9Z)-octadecenoyl-sn-glycero-3-phosphate + CoA
Mass and charge balanced.

The same reaction in each source database:
- Rhea 37183: 1-eicosanoyl-sn-glycero-3-phosphate + (9Z)-octadecenoyl-CoA = 1-eicosanoyl-2-(9Z)-octadecenoyl-sn-glycero-3-phosphate + CoA
